L-valine biosynthesis in Bradyrhizobium sp. (strain BTAi1 / ATCC BAA-1182)

Class: Amino-acid biosynthesis

Sub-pathway: L-valine from pyruvate
Step 2 of 4: Ketol-acid reductoisomerase (NADP(+)), gene ilvC (BBta_6082), UniProt A5EPB5, EC 1.1.1.86
  (2R)-2,3-dihydroxy-3-methylbutanoate + NADP(+) = (2S)-2-acetolactate + NADPH + H(+) [RHEA:22068]
  (2R,3R)-2,3-dihydroxy-3-methylpentanoate + NADP(+) = (S)-2-ethyl-2-hydroxy-3-oxobutanoate + NADPH + H(+) [RHEA:13493]
  Cofactors: Mg(2+)
  Function: Involved in the biosynthesis of branched-chain amino acids (BCAA). Catalyzes an alkyl-migration followed by a ketol-acid reduction of (S)-2-acetolactate (S2AL) to yield (R)-2,3-dihydroxy-isovalerate. In the isomerase reaction, S2AL is rearranged via a Mg-dependent methyl migration to produce 3-hydroxy-3-methyl-2-ketobutyrate (HMKB). In the reductase reaction, this 2-ketoacid undergoes a metal-dependent reduction by NADPH to yield (R)-2,3-dihydroxy-isovalerate.
  Evidence for the pathway: by sequence model
